Dihydrotestosterone
Xenopus tropicalis, Comparative Toxicogenomics Database, MeSH D013196

Effects on cell and tissue processes:
- [pentabromodiphenyl ether results in increased negative regulation of androgen secretion] which results in decreased secretion of Dihydrotestosterone, in Gonads, Plasma (PMID 31393593)
